Pathway figure: NCAPG promotes the progression of lung adenocarcinoma via the TGFB signaling pathway
Paper: NCAPG promotes the progression of lung adenocarcinoma via the TGF-β signaling pathway. Yun Wu, et al. Cancer Cell Int. 2021;21:443. PMC8380402, F10
Possible Homo sapiens genes, matched automatically to the figure's text: NCAPG, SMAD2, SMAD3, SMAD4, TF, CDH1, CDH2

Caption: A proposed model illustrating the function and mechanism of NCAPG in LUAD progression. TF transcription factors
